Left side:
- prostaglandin H2 [prostaglandin H2(1−)]: CHEBI:57405; formula C20H31O5, charge -1; SMILES CCCCC[C@H](O)/C=C/[C@@H]1[C@@H](C/C=C\CCCC(=O)[O-])[C@@H]2C[C@H]1OO2
- reduced [NADPH--hemoprotein reductase]: GENERIC:11964; reactive part FMNH2 (CHEBI:57618)
- O2 [dioxygen]: CHEBI:15379; formula O2, charge 0; SMILES O=O
Right side:
- 19-hydroxyprostaglandin H2 [19-hydroxyprostaglandin H2(1−)]: CHEBI:90797; formula C20H31O6, charge -1; SMILES CC(O)CCC[C@H](O)/C=C/[C@@H]1[C@@H](C/C=C\CCCC(=O)[O-])[C@@H]2C[C@H]1OO2
- oxidized [NADPH--hemoprotein reductase]: GENERIC:11965; reactive part FMN (CHEBI:58210)
- H2O [water]: CHEBI:15377; formula H2O, charge 0; SMILES O
- H(+) [hydron]: CHEBI:15378; formula H, charge 1; SMILES [H+]
Reaction SMILES (left to right): CCCCC[C@H](O)/C=C/[C@@H]1[C@@H](C/C=C\CCCC(=O)[O-])[C@@H]2C[C@H]1OO2.CC1=C(C)C=C2C(=C1)NC1=C(NC(=O)NC1=O)N2C[C@H](O)[C@H](O)[C@H](O)COP(=O)([O-])[O-].O=O>>CC(O)CCC[C@H](O)/C=C/[C@@H]1[C@@H](C/C=C\CCCC(=O)[O-])[C@@H]2C[C@H]1OO2.CC1=C(C)C=C2C(=C1)/N=C1/C(=O)[N-]C(=O)N=C1N2C[C@H](O)[C@H](O)[C@H](O)COP(=O)([O-])[O-].[H]O[H].[H+]
Status: approved, chemically balanced.

Enzymes curated in Swiss-Prot (1 proteins, 1 organisms):
- Homo sapiens (Human): CYP4F8, Cytochrome P450 4F8 (P98187; physiological direction left-to-right; experimental; PMID:10791960)

Literature: PMID:10791960

These participants make up RHEA:48776: prostaglandin H2 + reduced [NADPH--hemoprotein reductase] + O2 = 19-hydroxyprostaglandin H2 + oxidized [NADPH--hemoprotein reductase] + H2O + H(+)
